Left side:
- pyridoxal (inside): CHEBI:17310; formula C8H9NO3, charge 0; SMILES Cc1ncc(CO)c(C=O)c1O
Right side:
- pyridoxal (outside): CHEBI:17310; formula C8H9NO3, charge 0; SMILES Cc1ncc(CO)c(C=O)c1O
Reaction SMILES (left to right): [H]C(=O)C1=C(CO)C=NC(C)=C1O>>[H]C(=O)C1=C(CO)C=NC(C)=C1O
Status: approved, transport across a membrane, chemically balanced.

These participants make up RHEA:28462: pyridoxal(in) = pyridoxal(out)
Cross-references: EcoCyc TRANS-RXN0-214; MetaCyc TRANS-RXN0-214
